# The Stimulus-responsive Synthetic Rigid p-Octiphenyl Stave Pore (SSROP) Family (TC 1.D.74)

Transporter Classification Database family. Class 1: Channels/Pores; subclass 1.D: Non-Ribosomally Synthesized Channels.

The sensation of taste is mediated by activation or deactivation of transmembrane pores (Chandrashekar et al. 2006). Artificial stimulus-responsive pores are appealing as sensor components because changes in their activity are readily detectable in many different ways. Litvinchuk et al. 2007 presented synthetic pores that, like our tongues, can sense flavours in food and make them visibly detectable. They have been explored with synthetic receptor arrays and electronic tongues (Toko 1998). The ligands bind and block the synthetic pores. Reactive amplification proved to be highly sensitive and adaptable to various analytes and pores. The system was tested on real food samples for detection of sucrose, lactose, lactate, acetate, citrate and glutamate to demonstrate the feasibility of these synthetic pores as universal sensors.

As stimulus-responsive pores, artificial -barrels that are made from synthetic rigid p-octiphenyl 'staves' and held together by antiparallel short -sheets are used (Litvinchuk et al. 2007). The peptide sequence of rigid-rod -barrel was chosen to produce a hydrophobic exterior and a cationic interior covered with lysine–histidine (KH) dyads. This design produceed large pores in the lipid bilayer that mediated the fluorogenic release of self-quenched 5(6)-carboxyfluorescein (CF) from vesicles, and thus the optical 'naked eye' detection of pore activity. The cationic pore interior binds various anionic guests, the response to this chemical stimulation being pore blockage. The difference in pore blockage efficiency of ATP and ADP was particularly attractive because it enabled the following of enzymatic hydrolysis of ATP to ADP by simple blockage experiments.

As an illustrative sensing application, Litvinchuk et al. 2007 determined the concentration of sucrose in a variety of soft drinks such as Coca-Cola or Red Bull by following the consumption of ATP during the degradation of sucrose by invertase and hexokinase as uncoupled signal generators (Litvinchuk et al. 2005). Matile et al. 2011 have reviewed the field of synthetic transport systems, particularly ion channels and pores.